tuberostemonine
Homo sapiens, Comparative Toxicogenomics Database, MeSH C034243

Tuberostemonine results in decreased expression of mRNA:
- PCK2, PPARG, SCD (PMID 37236577)

Tuberostemonine results in increased expression of mRNA:
- LIPE, MTTP (PMID 37236577)

Tuberostemonine results in increased expression of protein:
- CAT (PMID 37236577)

Effects on cell and tissue processes:
- tuberostemonine results in increased antioxidant activity, in Hep G2 Cells (PMID 37236577)
- tuberostemonine results in decreased lipid import into cell, in Hep G2 Cells (PMID 37236577)
- tuberostemonine results in increased negative regulation of lipid catabolic process, in Hep G2 Cells (PMID 37236577)
- tuberostemonine results in increased negative regulation of reactive oxygen species biosynthetic process, in Hep G2 Cells (PMID 37236577)
- tuberostemonine results in increased positive regulation of ATP biosynthetic process, in Hep G2 Cells (PMID 37236577)
- tuberostemonine results in increased positive regulation of mitochondrial membrane potential, in Hep G2 Cells (PMID 37236577)
- tuberostemonine inhibits the reaction [Dietary Fats affects regulation of glucose metabolic process], in Hep G2 Cells (PMID 37236577)
